Gene list: KLEINE_HY5-MUTANT/WT_GROWTH-LIGHT_UP
Species: Arabidopsis thaliana
Database: PlantGSEA
Description: Up-regulated at least 2-fold different in the hy5 mutant compared to wild type  in growth light conditions (100 µmol photons m-2 s-1) (Table S4 PubmedID:17478635)
Collection: Literature

Genes (281):
IREG2, COPT2, AT4G11210, E13L3, AT5G10760, TIP2;3, HAK5, AT3G29410, AT3G43740, AGAL2, AT2G25510, HIPP22, NATA1, AT1G35560, AT1G29500, EMB3103, KCS20, AT5G37130, AT3G15670, AT1G09910, AT5G26200, PP2-A8, WAK1, AT3G01260, IAA19,
AT5G52070, AT1G12010, AT5G57785, AT5G55620, AT1G15270, AT5G62280, AT2G18210, IMS2, AT1G10110, AT4G38860, UNE10, ESL1, CYP705A25, TIP3;1, AT1G15180, AT5MAT, AT5G62340, AT3G29375, ORG1, HTA7, SRF1, AT2G21860, BPC2, UF3GT, SAUR63,
AT5G13200, AT2G28490, AT1G16260, ACD6, GOS11, GLYR2, AT1G05340, AT2G47890, ADS1, AT5G23760, GLP4, XTH8, RPL27, ACP5, ABCI21, AT5G15180, AT3G49840, AT5G16980, ELIP1, AT5G06980, AT1G18980, XTH17, AT1G10380, DREB26, AT5G37550,
AT1G35250, AT1G62510, AT2G39530, DFR, AT5G16250, AT5G43150, AT5G38020, AT5G37990, AT1G14240, AT5G20580, ERD9, AT4G14090, AT2G43590, AT5G02760, AGP30, UGT78D2, AT1G07050, AT3G42800, AT3G44070, JMT, TAT3, AT1G18810, AT5G24620, AT5G37290, AT5G44440,
SYP31, AT1G29450, SQE6, AT2G37750, DAR4, GLR3.4, AT4G36430, RPP13, IAA6, AT3G44630, NLM1, AT1G48690, HB52, NEK3, AT5G43440, ADT4, AT3G22240, AT2G23910, AT3G47070, AT5G36930, AT1G29460, MDHAR, XTH18, PAF2, BGL2,
RPS5, AT5G41650, SYTC, TIP4;1, XTH19, AT1G15790, AGL44, hemb2, AT3G22570, AT3G47800, TT7, AT1G12400, AGP22, ST2B, AT1G35710, DES1, AT5G22860, SAUR15, AT1G72140, ABCI20, AT1G27520, AT3G01570, DEG14, AT1G76960, DABB1,
AT3G17520, AT1G21730, AT2G43610, AT3G44430, AT2G41480, PSK2, OLEO2, AT1G10730, PHT4;3, AT5G19100, GSTU22, SAUR68, XTH24, AT1G04560, PAP1, SDR2, CYSD2, AT3G57020, CYP81D1, QQS, RBL6, ATPMEPCRD, AT1G57770, ACS4, BZIP61,
AT5G67430, DFD, AT2G33850, UGT84A2, MYB29, PME2, AT3G55170, PCC1, AT5G09570, AT5G15950, PRE1, tny, AT5G04120, BGLU19, AT2G16005, AT5G15360, COR27, AT1G31690, AT5G19890, SAUR27, AT4G34760, AT3G46270, MSRB9, OLEO1, AT1G02300,
MYB12, NAC036, G6PD4, F3H, FLA9, AT2G25450, AT5G22460, HY5, AT2G16660, AT3G52740, GASA5, CIPK20, ESE3, GLYI4, CYP712A1, AT1G76240, PIP2;4, AT1G52820, DGR1, MES10, AT5G50335, EXPA8, AT5G05750, LUL1, AT5G62210,
GLC, AT1G49650, AT5G26270, PEPC1, AT5G14650, TLP6, AT1G66100, AT5G43450, AT1G12330, GSTF12, AT5G03120, AT1G19485, AT4G37220, AT5G27990, AT4G22490, SGS3, MAM1, LURP1, CRU3, AT5G23830, NIC3, AT5G05890, SPL2, TT4, AT1G48750,
AT1G12080, AT1G51430, AT5G38030, CYP81D11, SBT4.12, SQP1, ICL, GSTU28, FLS1, INV-E, AT3G44970, CHIL, AT3G48970, AT5G42720, AT5G20450, AT5G03350, AT1G19960, AT2G17710, AT5G35940, PLA2A, MLO3, CYP716A2, GLP6, AGD6, AT5G12050,
AT1G34510, AT1G73120, AT1G50290, KCS1, CSA1, AT5G24240
